Organism: Homo sapiens

Steps:

Step 1. PI(3,4)P2 is transported from the plasma membrane to the early endosome membrane
In mice, phosphatidylinositol 3,4-bisphosphate (PI(3,4)P2) translocates from the plasma membrane to the early endosome membrane (Watt et al. 2004). A similar event has also been detected in cells from Chlorocebus sabaeus (Green Monkey) (Ivetac et al. 2005). In humans this event is inferred from the other two occurrences.
Inputs: PI(3,4)P2 [plasma membrane]
Outputs: PI(3,4)P2 [early endosome membrane]
Where:
  PI(3,4)P2 = 1-phosphatidyl-1D-myo-inositol 3,4-bisphosphate
References, PMID: 15716355, 14604433
Follows, from another pathway: PI(3,4,5)P3 is dephosphorylated to PI(3,4)P2 by INPP5[2] at the plasma membrane; PI4P is phosphorylated to PI(3,4)P2 by PI3K3C[2] at the plasma membrane; PI3P is phosphorylated to PI(3,4)P2 by PIP4K2/5K1 at the plasma membrane
Leads on, in another pathway, to: PI(3,4)P2 is dephosphorylated to PI3P by INPP4A/B at the early endosome membrane

Pathway: PIPs transport between plasma and early endosome membranes
Reactome R-HSA-1660524; GO: phospholipid translocation (GO:0045332)

Part of: PI Metabolism

The phosphoinositide phosphatidylinositol 3,4-bisphosphate (PI(3,4)P2) translocates from the plasma membrane to the early endosome membrane (Watt et al. 2004, Ivetac et al. 2005).
References, PMID: 15716355, 14604433